Prnp: innate immunity interactions
Curated in InnateDB. Organism: Mus musculus.

Adam23 interacts with Prnp (physical association). cross-linking study, PMID 15146195; affinity chromatography technology, PMID 15146195; coimmunoprecipitation, brain, PMID 19477226